MNXR162513: Phospholipase D

Reaction: Phosphatidic acid (homo sapiens) (MNXM1107824) + H(+) (MNXM1) + L-serine (MNXM737787) = Phosphatidylserine (homo sapiens) (MNXM1108034) + H2O (WATER)
Mass and charge balanced.

The same reaction in each source database:
- BiGG RE3301C_1 (Phospholipase D): H+ + L-Serine + Phosphatidic acid (homo sapiens) = H2O H2O + Phosphatidylserine (homo sapiens)
